Data on one enzyme class from the literature (BRENDA)
Reaction: 1,3,4,5,6-pentachlorocyclohexene = 1,3,4,6-tetrachlorocyclohexa-1,4-diene + HCl

Natural substrates and products:
- 1,3,4,5,6-pentachlorocyclohexene -> 1,3,4,6-tetrachloro-1,4-cyclohexadiene + HCl; uncultured bacterium [Macwan 2012]
- gamma-hexachlorocyclohexane -> pentachlorocyclohexene + HCl; uncultured bacterium [Macwan 2012]

Substrates and products:
- (1R,2R,3R,4R,5S,6S)-hexachlorocyclohexane -> 1,3,4,5,6-pentachlorocyclohex-1-ene + HCl (i.e. (+)-alpha-hexachlorocyclohexane. Isoform LinA1 shows enantioselectivity for the substrate and the product formed); Sphingobium indicum, Sphingobium indicum B90A [Suar 2005]
- (1R,2R,3S,4S,5S,6S)-1,2,3,4,5,6-hexachlorocyclohexane -> 1,3,4,5,6-pentachlorocyclohex-1-ene + HCl (i.e. (-)-alpha-hexachlorocyclohexane. Isoform LinA2 shows enantioselectivity for the substrate and the product formed); Sphingobium indicum, Sphingobium indicum B90A [Suar 2005]
- 1,3,4,5,6-pentachlorocyclohexene -> 1,3,4,6-tetrachloro-1,4-cyclohexadiene + HCl; Sphingomonas paucimobilis, uncultured bacterium [Macwan 2011]
- alpha-hexachlorocyclohexane -> beta-pentachlorocyclohexene + HCl (product: the product spontaneously reacts to 1,2,4-trichlorobenzene + HCl); Sphingomonas paucimobilis, Sphingomonas sp., Sphingomonas sp. DS2, Sphingomonas sp. alpha4-2, Sphingomonas sp. gamma12-7, Sphingomonas sp. gamma1-7, Sphingomonas sp. gamma16-1, Sphingomonas sp. alpha1-2, Sphingomonas sp. DS3-1 [Lal 2010]
- delta-hexachlorocyclohexane -> 1,3,4,6-tetrachloro-1,4-cyclohexadiene + 2 HCl (product: delta-pentachlorocyclohexene is formed as an intermediate); Sphingomonas paucimobilis, Sphingomonas sp., Sphingomonas sp. DS2, Sphingomonas sp. alpha4-2, Sphingomonas sp. gamma12-7, Sphingomonas sp. gamma1-7, Sphingomonas sp. gamma16-1, Sphingomonas sp. alpha1-2, Sphingomonas sp. DS3-1 [Lal 2010]
- delta-pentachlorocyclohexene -> 1,3,4,6-tetrachloro-1,4-cyclohexadiene + HCl; Sphingomonas paucimobilis, Sphingomonas sp., Sphingomonas sp. DS2, Sphingomonas sp. alpha4-2, Sphingomonas sp. gamma12-7, Sphingomonas sp. gamma1-7, Sphingomonas sp. gamma16-1, Sphingomonas sp. alpha1-2, Sphingomonas sp. DS3-1 [Lal 2010]
- gamma-hexachlorocyclohexane -> 1,3,4,6-tetrachloro-1,4-cyclohexadiene + 2 HCl; Sphingobium indicum, Sphingobium indicum DSM 16413 [Tang 2016]
- gamma-hexachlorocyclohexane -> 1,3,4,6-tetrachloro-1,4-cyclohexadiene + 2 HCl (product: gamma-pentachlorocyclohexene is formed as an intermediate); Sphingomonas paucimobilis, Sphingomonas sp., Sphingomonas sp. DS2, Sphingomonas sp. alpha4-2, Sphingomonas sp. gamma12-7, Sphingomonas sp. gamma1-7, Sphingomonas sp. gamma16-1, Sphingomonas sp. alpha1-2, Sphingomonas sp. DS3-1 [Lal 2010]
- gamma-hexachlorocyclohexane -> gamma-pentachlorocyclohexene + HCl; Sphingomonas paucimobilis, Sphingobium indicum, Sphingobium indicum UT26 [Zhang 2010, Okai 2010]
- gamma-hexachlorocyclohexane -> pentachlorocyclohexene + HCl (activity differs with isomers alpha, gamma, and delta, LinA-type1 exhibits enantioselectivity for the (-)-enantiomer of alpha-hexachlorocyclohexane); uncultured bacterium [Macwan 2012]
- gamma-hexachlorocyclohexane -> pentachlorocyclohexene + HCl (activity differs with isomers alpha, gamma, and delta, LinA-type2 exhibits enantioselectivity for the (+)-enantiomer of alpha-hexachlorocyclohexane); uncultured bacterium [Macwan 2012]
- gamma-hexachlorocyclohexane -> pentachlorocyclohexene + HCl (activity differs with isomers alpha, gamma, and delta, for LinA type 1 the activity is highest with the alpha isomer, no activity with the beta isomer); Sphingomonas paucimobilis [Macwan 2011]
- gamma-hexachlorocyclohexane -> pentachlorocyclohexene + HCl (activity differs with isomers alpha, gamma, and delta, for LinA type 1 the activity is highest with the gamma-isomer, no activity with the beta isomer); uncultured bacterium [Macwan 2011]
- gamma-hexachlorocyclohexane -> pentachlorocyclohexene + HCl (activity differs with isomers alpha, gamma, and delta, for LinA type 2 the activity is highest with the alpha-isomer, no activity with the beta isomer); uncultured bacterium [Macwan 2011]
- gamma-pentachlorocyclohexene -> 1,3,4,6-tetrachloro-1,4-cyclohexadiene + HCl; Sphingomonas paucimobilis, Sphingobium indicum, Sphingobium indicum UT26, Sphingomonas sp., Sphingomonas sp. DS2, Sphingomonas sp. alpha4-2, Sphingomonas sp. gamma12-7, Sphingomonas sp. gamma1-7, Sphingomonas sp. gamma16-1, Sphingomonas sp. alpha1-2, Sphingomonas sp. DS3-1 [Zhang 2010, Okai 2010, Lal 2010]

Function:
- LinA-type2 differs from archetypal LinA-UT26 by ten residues i.e. K20Q, A23G, F68Y, C71T, L96C, F113Y, D115 N, R129L, A131G and T133 M; Sphingomonas paucimobilis [Macwan 2011]
- LinA-type2 differs from archetypal LinA-UT26 by ten residues i.e., K20Q, A23G, F68Y, C71T, L96C, F113Y, D115 N, R129L, A131G and T133 M; uncultured bacterium [Macwan 2011]
- active site structure, structure comparison and docking modeling, overview; uncultured bacterium [Macwan 2012]
- evolution (changed residues K20Q, L96C and A131G, vicinal to the active site, are probably responsible for the altered enantioselectivity of LinA-type2 compared to LinA-type1, structural comparison of LinA-type2 and -type1 proteins suggests that thermostability of LinA-type2 might partly arise due to presence of higher number of ionic interactions, along with 4% increase in the intersubunit buried surface area); uncultured bacterium [Macwan 2012]
- metabolism (the enzyme mediates the first step of aerobic degradation of a chlorinated insecticide gamma-hexachlorocyclohexane); Sphingomonas paucimobilis, uncultured bacterium [Macwan 2011, Macwan 2012]

Localisation:
- periplasm; Sphingomonas paucimobilis, Sphingomonas sp. [Lal 2010]

Subunits:
- x * 16500, SDS-PAGE; Sphingomonas paucimobilis [Zhang 2010]
- homotetramer (4 * 16500); Sphingomonas paucimobilis, Sphingomonas sp. [Lal 2010]
- homotrimer (x-ray crystallography); Sphingobium indicum [Okai 2010]

Molecular weight:
- 16500 Da (4 * 16500); Sphingomonas paucimobilis, Sphingomonas sp. [Lal 2010]
- 16500 Da (x * 16500, SDS-PAGE); Sphingomonas paucimobilis [Zhang 2010]

pH optimum:
- 8 (assay at); Sphingomonas paucimobilis, uncultured bacterium [Macwan 2011]

Temperature optimum:
- 30 °C (assay at); Sphingomonas paucimobilis [Macwan 2011]
- 35 °C; uncultured bacterium [Macwan 2011]
- 70 °C; uncultured bacterium [Macwan 2011]

Temperature range:
- 20-65 °C (activity range, rapid drop in activity above 60°C, profile overview); uncultured bacterium [Macwan 2011]
- 30-75 °C (activity range, rapid drop in activity above 70°C, profile overview); uncultured bacterium [Macwan 2011]

Thermal stability:
- residues Q20 and G23 are determinants of thermostability for LinA-type2; uncultured bacterium [Macwan 2012]
- 45 °C (Tm, complete inactivation after 1 h); Sphingomonas paucimobilis [Macwan 2011]
- 45 °C (loss of 50% activity after 60 min); uncultured bacterium [Macwan 2011]
- 45-65 °C (8 h, completely stable, Tm is 65°C); uncultured bacterium [Macwan 2011]
- 70 °C (3 min, inactivation); Sphingomonas paucimobilis, uncultured bacterium [Macwan 2011]

Crystal structure:
- quantum mechanics/molecular mechanics study. In the degradation process, two discontinuous dehydrochlorination reactions with the Boltzmann-weighted average potential barriers of 16.2 and 17.3 kcal/mol are connected by a conformational transition with a barrier of 11.1 kcal /mol. Residue Phe68 facilitates the dehydrochlorination of gamma-hexachlorohexane, whereas Leu21 and Cys71 suppress it; Sphingobium indicum [Tang 2016]
- using 100 mM HEPES-Na (pH 7.0), 16% (w/v) polyethylene glycol 3350, and 200 mM ammonium acetate; Sphingobium indicum [Okai 2010]

Cloning:
- expressed in Escherichia coli Rosetta (DE3) cells; Sphingobium indicum [Okai 2010]
- expressed in Pseudomonas nitroreducens strain J5-1; Sphingomonas paucimobilis [Zhang 2010]
- gene linA, DNA and amino acid sequence and genetic structure analysis; Sphingobium indicum [Ito 2012]
- gene linA, DNA and amino acid sequence determination and analysis, genetic structure analysis; Sphingomonas paucimobilis [Ito 2012]
- gene linA, DNA and amino acid sequence determination and analysis, sequence comparison, subcloning in Escherichia coli strain DH5alpha, expression of C-terminally His-tagged enzyme in Escherichia coli strain BL21(DE3); uncultured bacterium [Macwan 2011]
- gene linA-UT26, sequence comparison; Sphingomonas paucimobilis [Macwan 2011]

Purification:
- recombinant C-terminally His-tagged enzyme from Escherichia coli strain BL21(DE3) by nickel affinity chromatography and gel filtration; uncultured bacterium [Macwan 2011]

Enzyme: EC 4.5.1.B1: hexachlorocyclohexane dehydrochlorinase.
Class: Lyases > Carbon-halide lyases > Carbon-halide lyases (only sub-subclass identified to date)
Synonyms: dehydrochlorinase, gamma-HCH dehydrochlorinase, gamma-hexachlorocyclohexane dehydrochlorinase, HCH dehydrochlorinase, LinA, LinA-type1, LinA-type2, LinA-UT26
KEGG pathways: Chlorocyclohexane and chlorobenzene degradation; Microbial metabolism in diverse environments
MetaCyc pathways: gamma-hexachlorocyclohexane degradation
Protein:
- Sphingobium indicum, Sphingobium indicum UT26 [Okai 2010]
- B5ANU3, B5ANV6 (B5ANU3: LinA-type 2; B5ANV6: LinA-type 1); uncultured bacterium [Macwan 2012]
- B5ANU3, B5ANV6 (B5ANU3: LinA-type 2; isolated from soil, gene linA; B5ANV6: LinA-type 1, sequence of LinA-type1 is 100% identical to LinA-UT26, P51697; isolated from soil, gene linA); uncultured bacterium [Macwan 2011]
- linA (D4Z258) (gene linA); Sphingobium indicum UT26 [Ito 2012]
- linA (D4Z258), linA2 (P59767), linA (Q6VQZ2) (linA (D4Z258): gene linA; linA2 (P59767): gene linA; linA (Q6VQZ2): gene linA); Sphingobium indicum [Ito 2012]
- linA (P51697); Sphingomonas paucimobilis, Sphingobium indicum, Sphingobium indicum DSM 16413 [Zhang 2010, Tang 2016]
- linA (P51697) (LinA-type 1, sequence of LinA-type1, B5ANV6, is 100% identical to LinA-UT26; i.e. Pseudomonas paucimobilis, gene linA-UT26); Sphingomonas paucimobilis [Macwan 2011]
- linA (P51697), linA (Q5EDH7); Sphingomonas paucimobilis [Lal 2010]
- linA (Q599S6); Sphingomonas sp. DS3-1 [Lal 2010]
- linA (Q599S6), linA (Q599S7), linA (Q599S8), linA (Q599S9), linA (Q599T0), linA (Q599T1), linA (Q599T2), linA (Q599T3); Sphingomonas sp. [Lal 2010]
- linA (Q599S7); Sphingomonas sp. alpha4-2 [Lal 2010]
- linA (Q599S8); Sphingomonas sp. alpha1-2 [Lal 2010]
- linA (Q599S9); Sphingomonas sp. gamma16-1 [Lal 2010]
- linA (Q599T0); Sphingomonas sp. gamma12-7 [Lal 2010]
- linA (Q599T1); Sphingomonas sp. gamma1-7 [Lal 2010]
- linA (Q599T2), linA (Q599T3); Sphingomonas sp. DS2 [Lal 2010]
- linA (Q5EDH7) (gene linA); Sphingomonas paucimobilis [Ito 2012]
- linA (Q6VQZ2) (gene linA); Sphingobium indicum B90A [Ito 2012]
- linA1 (P59766), linA2 (P59767) (linA1 (P59766): isoform LinA1; linA2 (P59767): isoform LinA2); Sphingobium indicum, Sphingobium indicum B90A [Suar 2005]
- linA2 (P59767) (gene linA); Sphingobium indicum B90 [Ito 2012]
Names used:
- dehydrochlorinase; Sphingomonas paucimobilis [Zhang 2010]
- gamma-HCH dehydrochlorinase; Sphingomonas paucimobilis, Sphingobium indicum [Ito 2012]
- gamma-hexachlorocyclohexane dehydrochlorinase; Sphingobium indicum [Okai 2010]
- HCH dehydrochlorinase; Sphingomonas paucimobilis, Sphingomonas sp. [Lal 2010]
- LinA; Sphingomonas paucimobilis, Sphingobium indicum, Sphingomonas sp., uncultured bacterium [Zhang 2010, Okai 2010, Lal 2010, Macwan 2011, Tang 2016]
- LinA-type1; uncultured bacterium [Macwan 2011, Macwan 2012]
- LinA-type2; uncultured bacterium [Macwan 2011, Macwan 2012]
- LinA-UT26; Sphingomonas paucimobilis [Macwan 2011]
- Lina1; Sphingobium indicum [Suar 2005]
- Lina2; Sphingobium indicum [Suar 2005]

References:
[Zhang 2010] Zhang, H.; Wan, H.; Song, L.; Jiang, H.; Wang, H.; Qiao, C. Development of an autofluorescent Pseudomonas nitroreducens with dehydrochlorinase activity for efficient mineralization of gamma-hexachlorocyclohexane (gamma-HCH) (2010), J. Biotechnol., 146, 114-119.
[Okai 2010] Okai, M.; Kubota, K.; Fukuda, M.; Nagata, Y.; Nagata, K.; Tanokura, M. Crystal structure of gamma-hexachlorocyclohexane dehydrochlorinase LinA from Sphingobium japonicum UT26 (2010), J. Mol. Biol., 403, 260-269.
[Lal 2010] Lal, R.; Pandey, G.; Sharma, P.; Kumari, K.; Malhotra, S.; Pandey, R.; Raina, V.; Kohler, H.P.; Holliger, C.; Jackson, C.; Oakeshott, J.G. Biochemistry of microbial degradation of hexachlorocyclohexane and prospects for bioremediation (2010), Microbiol. Mol. Biol. Rev., 74, 58-80.
[Macwan 2011] Macwan, A.S.; Javed, S.; Kumar, A. Isolation of a novel thermostable dehydrochlorinase (LinA) from a soil metagenome (2011), 3 Biotech, 1, 193-198.
[Ito 2012] Ito, M.; Ono, A.; Ohtsubo, Y.; Tsuda, M.; Nagata, Y. Cloning of gamma-hexachlorocyclohexane dehydrochlorinase gene with its flanking regions from soil by activity-based screening techniques (2012), Eur. J. Soil Biol., 52, 16-19.
[Macwan 2012] Macwan, A.S.; Kukshal, V.; Srivastava, N.; Javed, S.; Kumar, A.; Ramachandran, R. Crystal structure of the hexachlorocyclohexane dehydrochlorinase (LinA-type2): mutational analysis, thermostability and enantioselectivity (2012), PLoS ONE, 7, e50373.
[Suar 2005] Suar, M.; Hauser, A.; Poiger, T.; Buser, H.R.; Müller, M.D.; Dogra, C.; Raina, V.; Holliger, C.; van der Meer, J.R.; Lal, R.; Kohler, H.P. Enantioselective transformation of a-hexachlorocyclohexaneby the dehydrochlorinases LinA1 and LinA2 from the soil bacterium Sphingomonas paucimobilis B90A (2005), Appl. Environ. Microbiol., 71, 8514-8518 .
[Tang 2016] Tang, X.; Zhang, R.; Zhang, Q.; Wang, W. Dehydrochlorination mechanism of gamma-hexachlorocyclohexane degraded by dehydrochlorinase LinA from Sphingomonas paucimobilis UT26 (2016), RSC Adv., 6, 4183-4192 .